Possible Homo sapiens genes, matched automatically to the figure's text: EGFR, MAPK1, LCK, AR, CCNE1, ABL1, TP53, SMAD2, SMAD4, ARNT, NCOA1, JUN

Caption: The identified pathway between EGFR and JUN for Loi’s breast cancer dataset. The color of the node reflects log2 fold-change between early and late relapse patients. The line width is proportional to the sampling frequency of the specific edge by GIST algorithm. The pathway components are laid out according to their cellular locations.
Paper: GIST: A Gibbs Sampler to Identify Intracellular Signal Transduction Pathways. Jinghua Gu, et al. Conf Proc IEEE Eng Med Biol Soc. ;2011:2434-2437. PMC5951297, F4
Pathway figure: Identified pathway between EGFR and JUN for Loi’s breast cancer dataset
